2,4,5-trihydroxyphenylacetate (cpd37790) in ModelSEED biochemistry

formula C8H7O5, charge -1; SMILES O=C([O-])Cc1cc(O)c(O)cc1O; InChIKey FKWSAXDBQYTQDO-UHFFFAOYSA-M

Synonyms: (2,4,5-trihydroxyphenyl)acetate

ChEBI 138056

Formed in:
- NADH + O2 + H+ + Homoprotocatechuate => H2O + NAD + 2,4,5-trihydroxyphenylacetate (rxn53630)
- NADPH + O2 + H+ + Homoprotocatechuate => H2O + NADP + 2,4,5-trihydroxyphenylacetate (rxn53631)